PTEN (phosphatase and tensin homolog)
Signalling relations curated in SPIKE. Organism: Homo sapiens.

- Upstream: RELA inhibits (-) PTEN by indirect [Vasudevan 2004, PMID 14729949]
- Upstream: PREX2 inhibits (-) PTEN by physical interaction [Fine 2009, PMID 19729658]
- Upstream: MIR21 inhibits (-) PTEN [Pan 2010, PMID 19906824] [Meng 2007, PMID 17681183]
- Upstream: MIR19A inhibits (-) PTEN [Lewis 2003, PMID 14697198]
- Upstream: TP53 activates (+) PTEN by transcription regulation. Automated transfer [Riley 2008, PMID 18431400]
- Upstream: MIR494 inhibits (-) PTEN. Luciferase activity assay [Liu 2010, PMID 20006626]
- Upstream: MIR214 inhibits (-) PTEN [Yang 2008, PMID 18199536]
- Upstream: EGR1 activates (+) PTEN by transcription regulation [Thiel G 2002, PMID 12384981]
- Upstream: H2O2 inhibits (-) PTEN [Leslie 2003, PMID 14532122]
- Downstream: PTEN inhibits (-) NFkB by indirect, acting on NFkB_sub_II [Vasudevan 2004, PMID 14729949]
- Downstream: PTEN inhibits (-) PI3K by physical interaction, acting on PI3K - p85 [Goswami 2006, PMID 16540633]
- Downstream: PTEN activates (+) the regulation of RAD51 by E2F1 by transcription regulation, acting on E2F1 [Shen 2007, PMID 17218262]
- Downstream: PTEN inhibits (-) SP1 by dephosphorylation [Kang-Park 2003, PMID 12804776]
- Downstream: PTEN inhibits (-) AKT1 by indirect [Wang 2004, PMID 15184909]
- Interacts with: NEDD4 (IP) [PMID 19345329]; HSPA5 [PMID 18064632]; MAGI2 [PMID 10760291]; PDGFRB [PMID 16456542]; MAST3 (Y2H) [PMID 15951562, 17145710]; TP53 (IP) [PMID 16713569]; AR [PMID 15205473]; HBA2 (Y2H) [PMID 16169070]; HBA1 (IP) [PMID 16169070]; ANG (IP) [PMID 16169070]; CHGB (IP) [PMID 16169070]; FRK [PMID 19345329]; UTP14A (IP) [PMID 16169070]; COPS6 (IP) [PMID 16169070]; PREX2 (IP) [PMID 19729658]; CAV1 [PMID 12176037]; PPP1CA (Y2H) [PMID 17145710, 17274640]; RAPGEF4 (IP) [PMID 16713569]; MAGI3 [PMID 10748157]; NHERF2 (IP) [PMID 16456542]; NHERF1 [PMID 16456542]